1-22:0-2-18:1-phosphatidylserine (cpd25241) in ModelSEED biochemistry

formula C46H87NO10P, charge -1, mass 845.0; SMILES CCCCCCCC/C=C\CCCCCCCC(=O)O[C@H](COC(=O)CCCCCCCCCCCCCCCCCCCCC)COP(=O)([O-])OC[C@H]([NH3+])C(=O)[O-]; InChIKey KFQGFVMICAOVBD-HOFUCYGESA-M

Synonyms: 1-docosanoyl-2-(9Z-octadecenoyl)-sn-glycero-3-phosphoserine; 22:0-18:1-PS; phosphatidyl-L-serine (1-22:0-2-18:1)

MetaCyc CPD-8404

Formed in:
- H2O [inside] + ATP [inside] + 1-22:0-2-18:1-phosphatidylserine [inside] => ADP [inside] + Phosphate [inside] + H+ [inside] + 1-22:0-2-18:1-phosphatidylserine [outside] (rxn18332, EC 3.6.3.1)